A KEGG ortholog group

[Pathways]
Neuroactive ligand-receptor interaction (map04080)

[Diseases]
Multiple pterygium syndrome (H00986)

[Functional classification]
KEGG Orthology (KO) > Brite Hierarchies > Protein families: signaling and cellular processes > Ion channels
Ion channels > Ligand-gated channels > Acetylcholine (nicotinic)

This ortholog is nicotinic acetylcholine receptor gamma.
KEGG ortholog K04818
Symbol: CHRNG

[Genes in model organisms]
Homo sapiens (human): CHRNG
Mus musculus (house mouse): Chrng
Rattus norvegicus (rat): Chrng
Danio rerio (zebrafish): chrng

[Cross-references]
GO: 0004889 0015464
TC: 1.A.9.1

[References]
Yu L et al. Mouse muscle nicotinic acetylcholine receptor gamma subunit: cDNA sequence and gene expression. Nucleic Acids Res 14:3539-55 (1986) PMID:3010242
Bitzopoulou K et al. Mutant forms of the extracellular domain of the human acetylcholine receptor gamma-subunit with improved solubility and enhanced antigenicity. The importance of the Cys-loop. Biochim Biophys Acta 1784:1226-33 (2008) doi:10.1016/j.bbapap.2008.04.023
